MNXR206084: reaction in the MetaNetX namespace

Reaction: misonidazole (MNXM62226) [side 1] = misonidazole (MNXM62226) [side 2]
Mass and charge balanced. Transport between compartments.
Compounds:
- misonidazole (MNXM62226; chebi:230671), C7H11N3O4, charge 0, SMILES COCC(O)CN1C=CN=C1[N+](=O)[O-]

The same reaction in each source database:
- VMH MISOte: Misonidazole [cytosol] => Misonidazole [extracellular]
- VMH MISOtepp: Misonidazole [cytosol] => Misonidazole [periplasm]
- VMH MISOtex: Misonidazole [extracellular] => Misonidazole [periplasm]
